Candidate Homo sapiens genes, from OCR of the figure and alias matching: GAS6, AXL, GRB2, SRC, STAT3, ELMO2

Caption: Schematic representation of the Axl signaling pathway. Activation of Axl by Gas6 binding results in the autophosphorylation of several tyrosine residues in the intracellular domain, including Y-779, Y-821 and Y-866, which provide docking sites for signaling proteins and consequently result in the activation of the PI3K/Akt pathway, RAS/ERK pathway, STAT3 pathway, NF-κB pathway, PLCγ-Ca2+/PKC pathway and Elmo2-Rac pathway, promoting tumor proliferation, survival and migration. The question mark represents the tyrosine sites responsible for JAK and Elmo2 activation remain unknown. Gas6, growth arrest-specific 6; PI3K, phosphoinositide 3-kinase; Akt, protein kinase B; ERK, extracellular signal-regulated kinase; STAT3, signal transducer and activator of transcription 3; NF-κB, nuclear factor-κB; PLCγ, phosphoinositide phospholipase Cγ; PKC, protein kinase C; Elmo2, engulfment and cell motility 2; JAK, Janus kinase.
Paper: Function of Axl receptor tyrosine kinase in non-small cell lung cancer. Guoan Zhang, et al. Oncol Lett. 2018 Mar;15(3):2726-2734. PMC5778882, Figure 1
Pathway figure: The Axl signaling pathway
